gamma-Endorphin
KEGG compound C16018

Properties
  Sequence: Tyr Gly Gly Phe Met Thr Ser Glu Lys Ser Gln Thr Pro Leu Val Thr Leu
  Type: Peptide

Classification
  Bioactive peptides > Pituitary hormones > Proopiomelanocortin-derived peptide

Cross-references
  PubChem: 47205329
  NIKKAJI: J330.665H
